OSTM1
Organism: Homo sapiens
Identifier: Q86WC4
Protein name: Osteopetrosis-associated transmembrane protein 1

Regulation collected from pathway and interaction resources:
- hsa-miR-140 targets the mRNA of OSTM1 [miRTarBase; PMID 23389033]
- Binding partners, no direction known: CLCN7 [BioGRID, HINT, HPRD, IntAct; PMID 32749217, 32851177, 33961781, 35271311, 16525474]; RGS19 [HPRD, Lit-BM-17; PMID 12826607]

Intercellular roles and location: cell surface, intracellular, plasma membrane transmembrane, transmembrane, transmembrane predicted